EC 3.4.13.3: Xaa-His dipeptidase (BRENDA)
Class: Hydrolases > Acting on peptide bonds (peptidases) > Dipeptidases
deleted, the activity is covered by EC 3.4.13.18, cytosol nonspecific dipeptidase and EC 3.4.13.20, beta-Ala-His dipeptidase